Transport Inner Membrane in Escherichia coli BW2952
Subsystem of iBWG_1329, a genome-scale metabolic model of Escherichia coli BW2952. It holds 5 reactions and 2 genes.

1. Tartrate facilitated transport periplasm
   L-tartrate [periplasm] ⇌ L-tartrate [cytosol]

2. Aminoimidazole riboside facilitated transport periplasm
   Aminoimidazole-riboside [periplasm] ⇌ Aminoimidazole-riboside [cytosol]

3. L cystine uptake via ABC system periplasm, EC 3.6.3.21
   ATP [cytosol] + L Cystine [periplasm] + H2O [cytosol] → ADP [cytosol] + L Cystine [cytosol] + H+ [cytosol] + Phosphate [cytosol]

4. Oxaloacetate transport via proton symport 2 H  periplasm
   2 H+ [periplasm] + Oxaloacetate [periplasm] → 2 H+ [cytosol] + Oxaloacetate [cytosol]
   Genes: BWG_RS17755

5. 4 hydroxyphenylacetate transport in via proton symport periplasm
   4-Hydroxyphenylacetate [periplasm] + H+ [periplasm] → 4-Hydroxyphenylacetate [cytosol] + H+ [cytosol]
   Genes: BWG_RS11170